Relations of Homo sapiens MILIP in Comparative Toxicogenomics Database, through Pathway Commons

MILIP is affected by (+)-catechin [PMID 24763279]; 5-aza-2'-deoxycytidine [PMID 23300844]; acrylamide [PMID 32763439]; aristolochic acid A [PMID 33212167]; cisplatin [PMID 23300844]; dicrotophos [PMID 28302478]; propofol [PMID 35238236]; sunitinib [PMID 31533062]; temozolomide [PMID 31758290]; valproic acid [PMID 29154799].